MYL2 (myosin, light chain 2, regulatory, cardiac, slow)
Signalling relations curated in SPIKE. Organism: Homo sapiens.

Member of: RLC (muscle) (family)
Interacts with: PPP1R12C (IP) [PMID 16189514]; MYOC (IP) [PMID 16189514]; LRSAM1 (IP) [PMID 16169070, 16713569]